Curated chemical-gene interactions, Comparative Toxicogenomics Database
Organism: Homo sapiens

Interactions in context:
- the compound inhibits the reaction [PTGR1 protein results in increased expression of ITGAM] (PMID 7714764)
- the compound binds to and results in decreased activity of LTB4R protein (PMID 7714764, 8666909)
- the compound inhibits the reaction [PTGR1 protein binds to LTB4R protein] (PMID 7714764)

Effects on cell and tissue processes:
- the compound inhibits the reaction [PTGR1 protein results in increased calcium-mediated signaling], in Monocytes (PMID 7714764)
- the compound inhibits the reaction [PTGR1 protein results in increased leukocyte chemotaxis], in Neutrophils (PMID 7714764)

Compound: CP 105696 (MeSH C089698)
